Disease: Sulfide quinone oxidoreductase deficiency
KEGG disease H02662
Category: Inherited metabolic disorder

Sulfide quinone oxidoreductase deficiency (SQORD) is a neurological disorder like Leigh syndrome. It is characterized by coma with lactic acidosis, and lesions in the basal ganglia. It has been reported that mutations in SQOR cause this disease. SQOR catabolize hydrogen sulfide. SQOR dysfunction can result in hydrogen sulfide accumulation that inhibits mitochondrial complex IV.

Genes:
SQOR (sulfide quinone oxidoreductase)

Classification:
Human diseases in ICD-11 classification > 05 Endocrine, nutritional or metabolic diseases > Metabolic disorders > Disorders of metabolite absorption or transport > 5C63  Disorders of vitamin or non-protein cofactor absorption or transport

Cross-references:
ICD-11: 5C63.Y
OMIM: 619221

References:
Friederich MW et al. Pathogenic variants in SQOR encoding sulfide:quinone oxidoreductase are a potentially treatable cause of Leigh disease. J Inherit Metab Dis 43:1024-1036 (2020) doi:10.1002/jimd.12232
